Relations of Homo sapiens MDGA2 in Comparative Toxicogenomics Database, through Pathway Commons
This database curates links between chemicals and genes. Its gene-to-gene pairs are inferred by rule, often only because both genes are linked to the same chemical, so the cited papers may not show a direct effect.

MDGA2 is affected by 4,4'-sulfonyldiphenol [PMID 31601247]; CGP 52608 [PMID 28238834]; O-methyleugenol [PMID 32234424]; Resveratrol [PMID 23557933]; aflatoxin B1 [PMID 27153756]; aristolochic acid A [PMID 33212167]; benzo[a]pyrene [PMID 27901495]; lead(0) [PMID 28903495]; sodium arsenite [PMID 21925251, 25879800]; sunitinib [PMID 31533062]; trichostatin A [PMID 24935251]; triclosan [PMID 30510588]; valproic acid [PMID 24935251].
MDGA2 is in a complex with RORA.